Decrease, Triglyceride leads to Decrease, Adenosine triphosphate pool
Key event relationship 2098, AOP-Wiki
Upstream event: Decrease, Triglyceride
Downstream event: Decrease, Adenosine triphosphate pool

Part of:
- Excessive reactive oxygen species production leading to mortality (3) (AOP 329)